Relations of Homo sapiens RPL24 in Comparative Toxicogenomics Database, through Pathway Commons
This database curates links between chemicals and genes. Its gene-to-gene pairs are inferred by rule, often only because both genes are linked to the same chemical, so the cited papers may not show a direct effect.

RPL24 has its expression controlled by FGF2 [PMID 37664457]; NAT10 [PMID 35877022].
RPL24 has its state changed by AQP7 [PMID 11972053, 32406909]; AQP9 [PMID 11972053, 19341753, 32406909]; AS3MT [PMID 28537708, 32406909]; CTSL [PMID 23968587, 32406909]; GSTO1 [PMID 16930657, 32406909]; OGA; PNP [PMID 12928150, 19248796, 32406909]; SLCO1B1 [PMID 16479312, 32406909].
RPL24 is affected by (+)-catechin [PMID 24763279]; 17beta-estradiol [PMID 23019147]; 17beta-hydroxy-17-methylestra-4,9,11-trien-3-one [PMID 17220478]; 2,2',4,4'-Tetrabromodiphenyl ether [PMID 31675489]; 2,4,6-tribromophenol [PMID 31675489]; 2,4-dibromophenyl 2,4,6-tribromophenyl ether [PMID 31675489]; 2-amino-14,16-dimethyloctadecan-3-ol [PMID 32044396]; 3',5'-cyclic UMP; 3,3',5,5'-tetrabromobisphenol A [PMID 31675489]; 4,4'-sulfonyldiphenol [PMID 34186270]; 4-tert-butylphenol [PMID 10571726]; Bisphenol B [PMID 34186270]; CD437 [PMID 12958071]; Cuprizon [PMID 34122009]; N(alpha)-methyl-L-tryptophan [PMID 31054353]; all-trans-retinoic acid [PMID 33167477]; arsenite(3-) [PMID 32406909]; benzatropine [PMID 34122009]; benzo[a]pyrene [PMID 27901495]; bisphenol A [PMID 18214933, 29275510, 30903817, 31675489, 37567409]; bisphenol F [PMID 34186270]; cadmium atom [PMID 35301059]; caffeine [PMID 35688186]; chloropicrin [PMID 26352163]; decabromodiphenyl ether [PMID 31675489].
RPL24 is affected by disodium selenite [PMID 18175754]; diuron [PMID 35967413]; enzyme inhibitor [PMID 23301498]; hydralazine [PMID 17183730]; ivermectin [PMID 32959892]; lead(0) [PMID 28903495]; perfluorooctanoic acid [PMID 26879310]; ribonucleotide; sodium arsenite [PMID 30528433]; sunitinib [PMID 31533062]; uranium atom [PMID 15672453]; valproic acid [PMID 17183730].
RPL24 is in a complex with G3BP1; NDRG1.